Pathway: riboflavin biosynthesis
Organism: Clostridium kluyveri (strain NBRC 12016)

Class: Cofactor biosynthesis

Sub-pathway: riboflavin from 2-hydroxy-3-oxobutyl phosphate and 5-amino-6-(D-ribitylamino)uracil
Step 1 of 2: 6,7-dimethyl-8-ribityllumazine synthase, gene ribH (CKR_1901), UniProt B9E377, EC 2.5.1.78
  (2S)-2-hydroxy-3-oxobutyl phosphate + 5-amino-6-(D-ribitylamino)uracil = 6,7-dimethyl-8-(1-D-ribityl)lumazine + phosphate + 2 H2O + H(+) [RHEA:26152]
  Function: Catalyzes the formation of 6,7-dimethyl-8-ribityllumazine by condensation of 5-amino-6-(D-ribitylamino)uracil with 3,4-dihydroxy-2-butanone 4-phosphate. This is the penultimate step in the biosynthesis of riboflavin.
  Evidence for the pathway: by sequence model
